Clmn (MGI:MGI:2136957)
Organism: Mus musculus
Type: Gene Ontology causal activity model

Annotated activities:
- Clmn acts causally upstream of or within negative regulation of cell population proliferation [direct assay: PMID 22001116]
- Clmn acts causally upstream of or within neuron projection development [mutant phenotype: PMID 22001116]
Other statements:
- Clmn (located in cytoplasm) [direct assay: PMID 11386753]
- Clmn (located in membrane) [sequence similarity: PMID 11386753]